MNXR153791: 13-methyl-3-oxo-tetra-decanoyl-ACP NADP oxidoreductase

Reaction: 13-methyl-3-hydroxy-tetra-decanoyl-ACP + NADP(+) = 13-methyl-3-oxo-tetra-decanoyl-ACP + NADPH
Not balanced or not checked.

The same reaction in each source database:
- BiGG 13M3OTDAO (13-methyl-3-oxo-tetra-decanoyl-ACP NADP oxidoreductase): Nicotinamide adenine dinucleotide phosphate + 13-methyl-3-hydroxy-tetra-decanoyl-ACP = H+ + Nicotinamide adenine dinucleotide phosphate - reduced + 13-methyl-3-oxo-tetra-decanoyl-ACP
